Kinase: Pim2 (Pim-2 proto-oncogene, serine/threonine kinase)
Species: Rattus norvegicus
Database: PhosphoSitePlus kinase-substrate dataset
Notation: residue and position, then seven residues on each side, with modifiable residues in lower case

Substrates (1):
- Eif4b (eukaryotic translation initiation factor 4B): S406 RPRERHPsWRsEETQ (in vitro, human kinase)
